Regulon: XylR regulon
Organism: Escherichia coli K-12 MG1655
Source: RegulonDB 14.5
Regulator type: transcription factor
Targets: 9 genes (8 activated, 1 repressed, 0 both)
Sequences: binding site in capitals, flanks in lower case
"Xylose regulator," XylR, is a transcription factor involved in d-xylose degradation. It coregulates with CRP, a global transcriptional regulator. These regulators bind cooperatively to activate transcription of operons involved in transport and catabolism of D-xylose. Synthesis of these operons is induced when Escherichia coli is grown on D-xylose in the absence of glucose. Gene induction occurs when the physiological inducer, D-xylose, binds to XylR and when cellular cyclic AMP levels are high XylR also has a regulatory role in the cellular resumption of growth during the metabolic switching from glucose to xylose . When XylR is overexpressed the duration of the lag phase is reduced, and when it is titrated the duration of the lag phase is extended . In the presence of d-xylose, XylR binds in tandem to four inverted repeat sequences in the xylAB/xylFGHR intergenic region to activate transcription by overlapping the -35 boxes of xylABp and xylFGHRp. The binding targets for XylR consist of 18-nucleotide-long directed repeat sequences that possess conserved motifs; each monomer binds to one of these conserved sequences XylR belongs to the AraC/XylS family.
Encoded by: xylR
Also called: XylR
Active forms: DNA-binding transcriptional dual regulator XylR-α-D-xylopyranose
Effectors that activate it: α-D-xylopyranose

Regulated transcription units and genes:
- araC (promoter araCp, sigma70): araC, DNA-binding transcriptional dual regulator AraC
    repressor when bound to α-D-xylopyranose, site atagacacttTTGTTACGCGTTTTTGTCatggctttgg at 2.5 from the transcription start; strong evidence (automated inference based on similarity to consensus sequences; binding of purified proteins; gene expression analysis). PMID 26527647
    repressor when bound to α-D-xylopyranose, site gtggacttttCTGCCGTGATTATAGACActtttgttac at -19.5 from the transcription start; strong evidence (automated inference based on similarity to consensus sequences; binding of purified proteins; gene expression analysis). PMID 26527647
- xylE (promoter xylEp, sigma70): xylE, D-xylose:H+ symporter
    activator when bound to α-D-xylopyranose, site aagatcacagAAAAGACATTACGTAAacgcattgta at -65.0 from the transcription start; confirmed evidence (automated inference based on similarity to consensus sequences; binding of purified proteins; site mutation; gene expression analysis). PMID 29728462
    activator when bound to α-D-xylopyranose, site cgtaaacgcaTTGTAAAAAATGATAAttgccttaac at -44.0 from the transcription start; confirmed evidence (automated inference based on similarity to consensus sequences; binding of purified proteins; site mutation; gene expression analysis). PMID 29728462
- xylAB (promoter xylAp): xylA, xylose isomerase; xylZ, small RNA XylZ; xylB, xylulokinase
    activator when bound to α-D-xylopyranose, site agcgcacactTGTGAATTATCTCAATAGcagtgtgaaa at -62.5 from the transcription start; strong evidence (a person inferred or reviewed a computer inference of sequence function based on similarity to a consensus sequence.; binding of purified proteins; gene expression analysis). PMID 9371449, 11750821
    activator when bound to α-D-xylopyranose, site tcaatagcagTGTGAAATAACATAATTGagcaactgaa at -41.5 from the transcription start; strong evidence (a person inferred or reviewed a computer inference of sequence function based on similarity to a consensus sequence.; binding of purified proteins; gene expression analysis). PMID 9371449, 11750821
- xylFGHR (promoter xylFp): xylF, xylose ABC transporter periplasmic binding protein; xylG, xylose ABC transporter ATP binding subunit; xylH, xylose ABC transporter membrane subunit; xylR, DNA-binding transcriptional dual regulator XylR
    activator when bound to α-D-xylopyranose, site tcaagaaataAACCAAAAATCGTAATCGaaagataaaa at -61.5 from the transcription start; strong evidence (a person inferred or reviewed a computer inference of sequence function based on similarity to a consensus sequence.; binding of purified proteins; gene expression analysis). PMID 9371449, 11750821
    activator when bound to α-D-xylopyranose, site gtaatcgaaaGATAAAAATCTGTAATTGttttcccctg at -40.5 from the transcription start; strong evidence (a person inferred or reviewed a computer inference of sequence function based on similarity to a consensus sequence.; binding of purified proteins; gene expression analysis). PMID 9371449, 11750821
